Regulator: orantinib
Type: chemical
Organism: Homo sapiens
Identifier: CHEBI:91088

Targets:
- orantinib (chemical) down-regulates FGFR1 by chemical inhibition. Other
- orantinib (chemical) down-regulates KDR by chemical inhibition. Other
- orantinib (chemical) down-regulates PDGFRB by chemical inhibition. Other